Reaction: UDPglucuronate + 4-Hydroxybiphenyl <-> UDP + 4-Hydroxybiphenyl glucuronide (SABIO-RK)
MetaNetX Reaction: MNXR132327

Rattus norvegicus: glucuronosyltransferase (EC 2.4.1.17).
  4-Hydroxybiphenyl + UDPglucuronate => UDP + 4-Hydroxybiphenyl glucuronide; pH 7.4, 37 °C; Vmax 5.2e-07 ± 8.5e-08 mol s^-1 g^-1, Km(4-Hydroxybiphenyl) 6.7e-05 M
Rattus norvegicus: glucuronosyltransferase (EC 2.4.1.17), Ugt2b1 (P09875). Source: Glucuronidation of the environmental oestrogen bisphenol A by an isoform of UDP-glucuronosyltransferase, UGT2B1, in the rat liver (PMID 10333482).
  UDPglucuronate + 4-Hydroxybiphenyl => 4-Hydroxybiphenyl glucuronide + UDP; tissue liver; recombinant; pH 7.4, 37 °C; Vmax 1.517e-08 ± 3.833e-09 mol s^-1 g^-1, Km(4-Hydroxybiphenyl) 0.000124 M